dalpatein and dalnigrein biosynthesis (MetaCyc pathway; reactions matched in BKMS-react)

1. dalnigrein 7-O-beta-D-apiofuranosyl-(1->6)-beta-D-glucopyranoside + H2O = dalnigrein + beta-D-apiofuranosyl-(1->6)-D-glucose + H+
   enzyme: beta-apiosyl-beta-glucosidase (EC 3.2.1.161)
   note: Removes disaccharides from the natural substrates dalpatein 7-O-beta D-apiofuranosyl-(1->6)-beta-D-glucopyranoside and 7-hydroxy 2',4',5',6-tetramethoxy-7-O-beta-D-apiofuranosyl-(1->6)-beta-D glucopyranoside (dalnigrein 7-O-beta-D-apiofuranosyl-(1->6)-beta-D glucopyranoside) although it can also remove a single glucose residue from isoflavonoid 7-O-glucosides.  Daidzin and genistin are also substrates.; natural substrates
   ids: MetaCyc 3.2.1.161-RXN; BRENDA BS421943
2. unknown isoflavone = dalpatein 7-O-beta-D-apiofuranosyl-(1->6)-beta-D-glucopyranoside
   enzyme: no enzyme assigned
   note: natural substrates
   ids: MetaCyc RXN-9164
3. unknown isoflavone = dalnigrein 7-O-beta-D-apiofuranosyl-(1-6)-beta-D-glucopyranoside
   enzyme: no enzyme assigned
   note: natural substrates
   ids: MetaCyc RXN-9166
4. dalpatein 7-O-beta-D-apiofuranosyl-(1->6)-beta-D-glucopyranoside + H2O = dalpatein + beta-D-apiofuranosyl-(1->6)-D-glucose + H+
   enzyme: beta-apiosyl-beta-glucosidase (EC 3.2.1.161)
   note: natural substrates
   ids: MetaCyc RXN-9163; BRENDA BS421944
Gene names in square brackets are Swiss-Prot proteins with that EC number.